Reaction: 5,6,7,8-Tetrahydro-2-naphthoic acid <-> cis-2-Carboxycyclohexyl-acetic acid (SABIO-RK)
Pathways: Microbial metabolism in diverse environments; Naphthalene degradation
KEGG Reaction: R06900